One subsystem of iLB1027_lipid, a genome-scale metabolic model of Phaeodactylum tricornutum CCAP 1055/1: 1121 reactions and 6 genes (part 3 of 11).

215. Phospholipid: diacylglycerol acyltransferase (18:2(9Z,12Z)/20:5(5Z,8Z,11Z,14Z,17Z)/18:2(9Z,12Z))
   1,2-Diacyl-sn-glycerol(18:2(9Z,12Z)/20:5(5Z,8Z,11Z,14Z,17Z)) + Phosphatidylethanolamine(16:0/18:2(9Z,12Z)) -> 1-Acyl-sn-glycero-3-phosphoethanolamine (n-C16:0) + Triacylglycerol (18:2(9Z,12Z)/20:5(5Z,8Z,11Z,14Z,17Z)/18:2(9Z,12Z))  (cytosol)
   Genes: PHATRDRAFT_49702

216. Phospholipid: diacylglycerol acyltransferase (18:2(9Z,12Z)/20:5(5Z,8Z,11Z,14Z,17Z)/18:2(9Z,12Z))
   1,2-Diacyl-sn-glycerol(18:2(9Z,12Z)/20:5(5Z,8Z,11Z,14Z,17Z)) + Phosphatidylethanolamine(16:1(9Z)/18:2(9Z,12Z)) -> 1-Acyl-sn-glycero-3-phosphoethanolamine (n-C16:1) + Triacylglycerol (18:2(9Z,12Z)/20:5(5Z,8Z,11Z,14Z,17Z)/18:2(9Z,12Z))  (cytosol)
   Genes: PHATRDRAFT_49702

217. Phospholipid: diacylglycerol acyltransferase (18:2(9Z,12Z)/20:5(5Z,8Z,11Z,14Z,17Z)/18:2(9Z,12Z))
   1,2-Diacyl-sn-glycerol(18:2(9Z,12Z)/20:5(5Z,8Z,11Z,14Z,17Z)) + Phosphatidylethanolamine(18:0/18:2(9Z,12Z)) -> 1-Acyl-sn-glycero-3-phosphoethanolamine (n-C18:0) + Triacylglycerol (18:2(9Z,12Z)/20:5(5Z,8Z,11Z,14Z,17Z)/18:2(9Z,12Z))  (cytosol)
   Genes: PHATRDRAFT_49702

218. Phospholipid: diacylglycerol acyltransferase (16:0/16:0/18:2(9Z,12Z))
   1,2-Diacyl-sn-glycerol (dihexadecanoyl, n-C16:0) + Phosphatidylcholine(18:2(9Z,12Z)/18:2(9Z,12Z)) -> 1-18:2(9Z,12Z)-2-lysophosphatidylcholine + Triacylglycerol (16:0/16:0/18:2(9Z,12Z))  (cytosol)
   Genes: PHATRDRAFT_49702

219. Phospholipid: diacylglycerol acyltransferase (16:0/16:0/18:2(9Z,12Z))
   1,2-Diacyl-sn-glycerol (dihexadecanoyl, n-C16:0) + Phosphatidylcholine(18:1(9Z)/18:2(9Z,12Z)) -> 1-18:1(9Z)-2-lysophosphatidylcholine + Triacylglycerol (16:0/16:0/18:2(9Z,12Z))  (cytosol)
   Genes: PHATRDRAFT_49702

220. Phospholipid: diacylglycerol acyltransferase (16:0/16:0/18:2(9Z,12Z))
   1,2-Diacyl-sn-glycerol (dihexadecanoyl, n-C16:0) + Phosphatidylcholine(20:5(5Z,8Z,11Z,14Z,17Z)/18:2(9Z,12Z)) -> 1-20:5(5Z,8Z,11Z,14Z,17Z)-2-lysophosphatidylcholine + Triacylglycerol (16:0/16:0/18:2(9Z,12Z))  (cytosol)
   Genes: PHATRDRAFT_49702

221. Phospholipid: diacylglycerol acyltransferase (16:0/16:0/18:2(9Z,12Z))
   1,2-Diacyl-sn-glycerol (dihexadecanoyl, n-C16:0) + Phosphatidylcholine(22:6(4Z,7Z,10Z,13Z,16Z,19Z)/18:2(9Z,12Z)) -> 1-22:6(4Z,7Z,10Z,13Z,16Z,19Z)-2-lysophosphatidylcholine + Triacylglycerol (16:0/16:0/18:2(9Z,12Z))  (cytosol)
   Genes: PHATRDRAFT_49702

222. Phospholipid: diacylglycerol acyltransferase (16:0/16:0/18:2(9Z,12Z))
   1,2-Diacyl-sn-glycerol (dihexadecanoyl, n-C16:0) + Phosphatidylethanolamine(14:0/18:2(9Z,12Z)) -> 1-Acyl-sn-glycero-3-phosphoethanolamine (n-C14:0) + Triacylglycerol (16:0/16:0/18:2(9Z,12Z))  (cytosol)
   Genes: PHATRDRAFT_49702

223. Phospholipid: diacylglycerol acyltransferase (16:0/16:0/18:2(9Z,12Z))
   1,2-Diacyl-sn-glycerol (dihexadecanoyl, n-C16:0) + Phosphatidylethanolamine(16:0/18:2(9Z,12Z)) -> 1-Acyl-sn-glycero-3-phosphoethanolamine (n-C16:0) + Triacylglycerol (16:0/16:0/18:2(9Z,12Z))  (cytosol)
   Genes: PHATRDRAFT_49702

224. Phospholipid: diacylglycerol acyltransferase (16:0/16:0/18:2(9Z,12Z))
   1,2-Diacyl-sn-glycerol (dihexadecanoyl, n-C16:0) + Phosphatidylethanolamine(16:1(9Z)/18:2(9Z,12Z)) -> 1-Acyl-sn-glycero-3-phosphoethanolamine (n-C16:1) + Triacylglycerol (16:0/16:0/18:2(9Z,12Z))  (cytosol)
   Genes: PHATRDRAFT_49702

225. Phospholipid: diacylglycerol acyltransferase (16:0/16:0/18:2(9Z,12Z))
   1,2-Diacyl-sn-glycerol (dihexadecanoyl, n-C16:0) + Phosphatidylethanolamine(18:0/18:2(9Z,12Z)) -> 1-Acyl-sn-glycero-3-phosphoethanolamine (n-C18:0) + Triacylglycerol (16:0/16:0/18:2(9Z,12Z))  (cytosol)
   Genes: PHATRDRAFT_49702

226. Phospholipid: diacylglycerol acyltransferase (16:0/16:0/18:2(9Z,12Z))
   1,2-Diacyl-sn-glycerol (dihexadecanoyl, n-C16:0) + Phosphatidylethanolamine(18:2(9Z,12Z)/18:2(9Z,12Z)) -> 1-18:2(9Z,12Z)-2-lysophosphatidylethanolamine + Triacylglycerol (16:0/16:0/18:2(9Z,12Z))  (cytosol)
   Genes: PHATRDRAFT_49702

227. Phospholipid: diacylglycerol acyltransferase (18:2(9Z,12Z)/20:5(5Z,8Z,11Z,14Z,17Z)/18:2(9Z,12Z))
   1,2-Diacyl-sn-glycerol(18:2(9Z,12Z)/20:5(5Z,8Z,11Z,14Z,17Z)) + Phosphatidylethanolamine(18:2(9Z,12Z)/18:2(9Z,12Z)) -> 1-18:2(9Z,12Z)-2-lysophosphatidylethanolamine + Triacylglycerol (18:2(9Z,12Z)/20:5(5Z,8Z,11Z,14Z,17Z)/18:2(9Z,12Z))  (cytosol)
   Genes: PHATRDRAFT_49702

228. Phospholipid: diacylglycerol acyltransferase (18:2(9Z,12Z)/20:5(5Z,8Z,11Z,14Z,17Z)/18:2(9Z,12Z))
   1,2-Diacyl-sn-glycerol(18:2(9Z,12Z)/20:5(5Z,8Z,11Z,14Z,17Z)) + Phosphatidylethanolamine(18:1(9Z)/18:2(9Z,12Z)) -> 1-Acyl-sn-glycero-3-phosphoethanolamine (n-C18:1) + Triacylglycerol (18:2(9Z,12Z)/20:5(5Z,8Z,11Z,14Z,17Z)/18:2(9Z,12Z))  (cytosol)
   Genes: PHATRDRAFT_49702

229. Phospholipid: diacylglycerol acyltransferase (18:2(9Z,12Z)/20:5(5Z,8Z,11Z,14Z,17Z)/18:2(9Z,12Z))
   1,2-Diacyl-sn-glycerol(18:2(9Z,12Z)/20:5(5Z,8Z,11Z,14Z,17Z)) + Phosphatidylethanolamine(20:5(5Z,8Z,11Z,14Z,17Z)/18:2(9Z,12Z)) -> 1-20:5(5Z,8Z,11Z,14Z,17Z)-2-lysophosphatidylethanolamine + Triacylglycerol (18:2(9Z,12Z)/20:5(5Z,8Z,11Z,14Z,17Z)/18:2(9Z,12Z))  (cytosol)
   Genes: PHATRDRAFT_49702

230. Phospholipid: diacylglycerol acyltransferase (18:2(9Z,12Z)/20:5(5Z,8Z,11Z,14Z,17Z)/18:2(9Z,12Z))
   1,2-Diacyl-sn-glycerol(18:2(9Z,12Z)/20:5(5Z,8Z,11Z,14Z,17Z)) + Phosphatidylethanolamine(22:6(4Z,7Z,10Z,13Z,16Z,19Z)/18:2(9Z,12Z)) -> 1-22:6(4Z,7Z,10Z,13Z,16Z,19Z)-2-lysophosphatidylethanolamine + Triacylglycerol (18:2(9Z,12Z)/20:5(5Z,8Z,11Z,14Z,17Z)/18:2(9Z,12Z))  (cytosol)
   Genes: PHATRDRAFT_49702

231. Phospholipid: diacylglycerol acyltransferase (16:0/16:0/18:2(9Z,12Z))
   1,2-Diacyl-sn-glycerol (dihexadecanoyl, n-C16:0) + Phosphatidylethanolamine(18:1(9Z)/18:2(9Z,12Z)) -> 1-Acyl-sn-glycero-3-phosphoethanolamine (n-C18:1) + Triacylglycerol (16:0/16:0/18:2(9Z,12Z))  (cytosol)
   Genes: PHATRDRAFT_49702

232. Phospholipid: diacylglycerol acyltransferase (16:0/16:0/18:2(9Z,12Z))
   1,2-Diacyl-sn-glycerol (dihexadecanoyl, n-C16:0) + Phosphatidylethanolamine(20:5(5Z,8Z,11Z,14Z,17Z)/18:2(9Z,12Z)) -> 1-20:5(5Z,8Z,11Z,14Z,17Z)-2-lysophosphatidylethanolamine + Triacylglycerol (16:0/16:0/18:2(9Z,12Z))  (cytosol)
   Genes: PHATRDRAFT_49702

233. Phospholipid: diacylglycerol acyltransferase (18:2(9Z,12Z)/20:5(5Z,8Z,11Z,14Z,17Z)/18:3(6Z,9Z,12Z))
   1,2-Diacyl-sn-glycerol(18:2(9Z,12Z)/20:5(5Z,8Z,11Z,14Z,17Z)) + Phosphatidylcholine(14:0/18:3(6Z,9Z,12Z)) -> 1-14:0-2-lysophosphatidylcholine + Triacylglycerol (18:2(9Z,12Z)/20:5(5Z,8Z,11Z,14Z,17Z)/18:3(6Z,9Z,12Z))  (cytosol)
   Genes: PHATRDRAFT_49702

234. Phospholipid: diacylglycerol acyltransferase (16:0/16:0/18:2(9Z,12Z))
   1,2-Diacyl-sn-glycerol (dihexadecanoyl, n-C16:0) + Phosphatidylethanolamine(22:6(4Z,7Z,10Z,13Z,16Z,19Z)/18:2(9Z,12Z)) -> 1-22:6(4Z,7Z,10Z,13Z,16Z,19Z)-2-lysophosphatidylethanolamine + Triacylglycerol (16:0/16:0/18:2(9Z,12Z))  (cytosol)
   Genes: PHATRDRAFT_49702

235. Phospholipid: diacylglycerol acyltransferase (16:0/14:0/16:0)
   1,2-Diacyl-sn-glycerol(16:0/14:0) + Phosphatidylcholine(18:0/16:0) -> 1-18:0-2-lysophosphatidylcholine + Triacylglycerol (16:0/14:0/16:0)  (cytosol)
   Genes: PHATRDRAFT_49702

236. Phospholipid: diacylglycerol acyltransferase (18:2(9Z,12Z)/20:5(5Z,8Z,11Z,14Z,17Z)/20:4(5Z,8Z,11Z,14Z))
   1,2-Diacyl-sn-glycerol(18:2(9Z,12Z)/20:5(5Z,8Z,11Z,14Z,17Z)) + Phosphatidylcholine(14:0/20:4(5Z,8Z,11Z,14Z)) -> 1-14:0-2-lysophosphatidylcholine + Triacylglycerol (18:2(9Z,12Z)/20:5(5Z,8Z,11Z,14Z,17Z)/20:4(5Z,8Z,11Z,14Z))  (cytosol)
   Genes: PHATRDRAFT_49702

237. Phospholipid: diacylglycerol acyltransferase (18:2(9Z,12Z)/20:5(5Z,8Z,11Z,14Z,17Z)/20:4(5Z,8Z,11Z,14Z))
   1,2-Diacyl-sn-glycerol(18:2(9Z,12Z)/20:5(5Z,8Z,11Z,14Z,17Z)) + Phosphatidylcholine(16:0/20:4(5Z,8Z,11Z,14Z)) -> 1-16:0-2-lysophosphatidylcholine + Triacylglycerol (18:2(9Z,12Z)/20:5(5Z,8Z,11Z,14Z,17Z)/20:4(5Z,8Z,11Z,14Z))  (cytosol)
   Genes: PHATRDRAFT_49702

238. Phospholipid: diacylglycerol acyltransferase (18:2(9Z,12Z)/20:5(5Z,8Z,11Z,14Z,17Z)/20:4(5Z,8Z,11Z,14Z))
   1,2-Diacyl-sn-glycerol(18:2(9Z,12Z)/20:5(5Z,8Z,11Z,14Z,17Z)) + Phosphatidylcholine(16:1(9Z)/20:4(5Z,8Z,11Z,14Z)) -> 1-16:1(9Z)-2-lysophosphatidylcholine + Triacylglycerol (18:2(9Z,12Z)/20:5(5Z,8Z,11Z,14Z,17Z)/20:4(5Z,8Z,11Z,14Z))  (cytosol)
   Genes: PHATRDRAFT_49702

239. Phospholipid: diacylglycerol acyltransferase (18:2(9Z,12Z)/20:5(5Z,8Z,11Z,14Z,17Z)/20:4(5Z,8Z,11Z,14Z))
   1,2-Diacyl-sn-glycerol(18:2(9Z,12Z)/20:5(5Z,8Z,11Z,14Z,17Z)) + Phosphatidylcholine(18:0/20:4(5Z,8Z,11Z,14Z)) -> 1-18:0-2-lysophosphatidylcholine + Triacylglycerol (18:2(9Z,12Z)/20:5(5Z,8Z,11Z,14Z,17Z)/20:4(5Z,8Z,11Z,14Z))  (cytosol)
   Genes: PHATRDRAFT_49702

240. Phospholipid: diacylglycerol acyltransferase (18:2(9Z,12Z)/20:5(5Z,8Z,11Z,14Z,17Z)/20:4(5Z,8Z,11Z,14Z))
   1,2-Diacyl-sn-glycerol(18:2(9Z,12Z)/20:5(5Z,8Z,11Z,14Z,17Z)) + Phosphatidylcholine(18:2(9Z,12Z)/20:4(5Z,8Z,11Z,14Z)) -> 1-18:2(9Z,12Z)-2-lysophosphatidylcholine + Triacylglycerol (18:2(9Z,12Z)/20:5(5Z,8Z,11Z,14Z,17Z)/20:4(5Z,8Z,11Z,14Z))  (cytosol)
   Genes: PHATRDRAFT_49702

241. Phospholipid: diacylglycerol acyltransferase (18:2(9Z,12Z)/20:5(5Z,8Z,11Z,14Z,17Z)/18:3(6Z,9Z,12Z))
   1,2-Diacyl-sn-glycerol(18:2(9Z,12Z)/20:5(5Z,8Z,11Z,14Z,17Z)) + Phosphatidylcholine(16:0/18:3(6Z,9Z,12Z)) -> 1-16:0-2-lysophosphatidylcholine + Triacylglycerol (18:2(9Z,12Z)/20:5(5Z,8Z,11Z,14Z,17Z)/18:3(6Z,9Z,12Z))  (cytosol)
   Genes: PHATRDRAFT_49702

242. Phospholipid: diacylglycerol acyltransferase (18:2(9Z,12Z)/20:5(5Z,8Z,11Z,14Z,17Z)/18:3(6Z,9Z,12Z))
   1,2-Diacyl-sn-glycerol(18:2(9Z,12Z)/20:5(5Z,8Z,11Z,14Z,17Z)) + Phosphatidylcholine(16:1(9Z)/18:3(6Z,9Z,12Z)) -> 1-16:1(9Z)-2-lysophosphatidylcholine + Triacylglycerol (18:2(9Z,12Z)/20:5(5Z,8Z,11Z,14Z,17Z)/18:3(6Z,9Z,12Z))  (cytosol)
   Genes: PHATRDRAFT_49702

243. Phospholipid: diacylglycerol acyltransferase (18:2(9Z,12Z)/20:5(5Z,8Z,11Z,14Z,17Z)/18:3(6Z,9Z,12Z))
   1,2-Diacyl-sn-glycerol(18:2(9Z,12Z)/20:5(5Z,8Z,11Z,14Z,17Z)) + Phosphatidylcholine(18:0/18:3(6Z,9Z,12Z)) -> 1-18:0-2-lysophosphatidylcholine + Triacylglycerol (18:2(9Z,12Z)/20:5(5Z,8Z,11Z,14Z,17Z)/18:3(6Z,9Z,12Z))  (cytosol)
   Genes: PHATRDRAFT_49702

244. Phospholipid: diacylglycerol acyltransferase (18:2(9Z,12Z)/20:5(5Z,8Z,11Z,14Z,17Z)/18:3(6Z,9Z,12Z))
   1,2-Diacyl-sn-glycerol(18:2(9Z,12Z)/20:5(5Z,8Z,11Z,14Z,17Z)) + Phosphatidylcholine(18:2(9Z,12Z)/18:3(6Z,9Z,12Z)) -> 1-18:2(9Z,12Z)-2-lysophosphatidylcholine + Triacylglycerol (18:2(9Z,12Z)/20:5(5Z,8Z,11Z,14Z,17Z)/18:3(6Z,9Z,12Z))  (cytosol)
   Genes: PHATRDRAFT_49702

245. Phospholipid: diacylglycerol acyltransferase (18:2(9Z,12Z)/20:5(5Z,8Z,11Z,14Z,17Z)/18:3(6Z,9Z,12Z))
   1,2-Diacyl-sn-glycerol(18:2(9Z,12Z)/20:5(5Z,8Z,11Z,14Z,17Z)) + Phosphatidylcholine(18:1(9Z)/18:3(6Z,9Z,12Z)) -> 1-18:1(9Z)-2-lysophosphatidylcholine + Triacylglycerol (18:2(9Z,12Z)/20:5(5Z,8Z,11Z,14Z,17Z)/18:3(6Z,9Z,12Z))  (cytosol)
   Genes: PHATRDRAFT_49702

246. Phospholipid: diacylglycerol acyltransferase (18:2(9Z,12Z)/20:5(5Z,8Z,11Z,14Z,17Z)/18:3(6Z,9Z,12Z))
   1,2-Diacyl-sn-glycerol(18:2(9Z,12Z)/20:5(5Z,8Z,11Z,14Z,17Z)) + Phosphatidylcholine(20:5(5Z,8Z,11Z,14Z,17Z)/18:3(6Z,9Z,12Z)) -> 1-20:5(5Z,8Z,11Z,14Z,17Z)-2-lysophosphatidylcholine + Triacylglycerol (18:2(9Z,12Z)/20:5(5Z,8Z,11Z,14Z,17Z)/18:3(6Z,9Z,12Z))  (cytosol)
   Genes: PHATRDRAFT_49702

247. Phospholipid: diacylglycerol acyltransferase (18:2(9Z,12Z)/20:5(5Z,8Z,11Z,14Z,17Z)/18:3(6Z,9Z,12Z))
   1,2-Diacyl-sn-glycerol(18:2(9Z,12Z)/20:5(5Z,8Z,11Z,14Z,17Z)) + Phosphatidylcholine(22:6(4Z,7Z,10Z,13Z,16Z,19Z)/18:3(6Z,9Z,12Z)) -> 1-22:6(4Z,7Z,10Z,13Z,16Z,19Z)-2-lysophosphatidylcholine + Triacylglycerol (18:2(9Z,12Z)/20:5(5Z,8Z,11Z,14Z,17Z)/18:3(6Z,9Z,12Z))  (cytosol)
   Genes: PHATRDRAFT_49702

248. Phospholipid: diacylglycerol acyltransferase (18:2(9Z,12Z)/20:5(5Z,8Z,11Z,14Z,17Z)/18:3(6Z,9Z,12Z))
   1,2-Diacyl-sn-glycerol(18:2(9Z,12Z)/20:5(5Z,8Z,11Z,14Z,17Z)) + Phosphatidylethanolamine(14:0/18:3(6Z,9Z,12Z)) -> 1-Acyl-sn-glycero-3-phosphoethanolamine (n-C14:0) + Triacylglycerol (18:2(9Z,12Z)/20:5(5Z,8Z,11Z,14Z,17Z)/18:3(6Z,9Z,12Z))  (cytosol)
   Genes: PHATRDRAFT_49702

249. Phospholipid: diacylglycerol acyltransferase (18:2(9Z,12Z)/20:5(5Z,8Z,11Z,14Z,17Z)/18:3(6Z,9Z,12Z))
   1,2-Diacyl-sn-glycerol(18:2(9Z,12Z)/20:5(5Z,8Z,11Z,14Z,17Z)) + Phosphatidylethanolamine(16:0/18:3(6Z,9Z,12Z)) -> 1-Acyl-sn-glycero-3-phosphoethanolamine (n-C16:0) + Triacylglycerol (18:2(9Z,12Z)/20:5(5Z,8Z,11Z,14Z,17Z)/18:3(6Z,9Z,12Z))  (cytosol)
   Genes: PHATRDRAFT_49702

250. Phospholipid: diacylglycerol acyltransferase (16:0/14:0/16:0)
   1,2-Diacyl-sn-glycerol(16:0/14:0) + Phosphatidylcholine(18:1(9Z)/16:0) -> 1-18:1(9Z)-2-lysophosphatidylcholine + Triacylglycerol (16:0/14:0/16:0)  (cytosol)
   Genes: PHATRDRAFT_49702

251. Phospholipid: diacylglycerol acyltransferase (18:2(9Z,12Z)/20:5(5Z,8Z,11Z,14Z,17Z)/18:3(6Z,9Z,12Z))
   1,2-Diacyl-sn-glycerol(18:2(9Z,12Z)/20:5(5Z,8Z,11Z,14Z,17Z)) + Phosphatidylethanolamine(16:1(9Z)/18:3(6Z,9Z,12Z)) -> 1-Acyl-sn-glycero-3-phosphoethanolamine (n-C16:1) + Triacylglycerol (18:2(9Z,12Z)/20:5(5Z,8Z,11Z,14Z,17Z)/18:3(6Z,9Z,12Z))  (cytosol)
   Genes: PHATRDRAFT_49702

252. Phospholipid: diacylglycerol acyltransferase (18:2(9Z,12Z)/20:5(5Z,8Z,11Z,14Z,17Z)/18:3(6Z,9Z,12Z))
   1,2-Diacyl-sn-glycerol(18:2(9Z,12Z)/20:5(5Z,8Z,11Z,14Z,17Z)) + Phosphatidylethanolamine(18:0/18:3(6Z,9Z,12Z)) -> 1-Acyl-sn-glycero-3-phosphoethanolamine (n-C18:0) + Triacylglycerol (18:2(9Z,12Z)/20:5(5Z,8Z,11Z,14Z,17Z)/18:3(6Z,9Z,12Z))  (cytosol)
   Genes: PHATRDRAFT_49702

253. Phospholipid: diacylglycerol acyltransferase (18:2(9Z,12Z)/20:5(5Z,8Z,11Z,14Z,17Z)/18:3(6Z,9Z,12Z))
   1,2-Diacyl-sn-glycerol(18:2(9Z,12Z)/20:5(5Z,8Z,11Z,14Z,17Z)) + Phosphatidylethanolamine(18:2(9Z,12Z)/18:3(6Z,9Z,12Z)) -> 1-18:2(9Z,12Z)-2-lysophosphatidylethanolamine + Triacylglycerol (18:2(9Z,12Z)/20:5(5Z,8Z,11Z,14Z,17Z)/18:3(6Z,9Z,12Z))  (cytosol)
   Genes: PHATRDRAFT_49702

254. Phospholipid: diacylglycerol acyltransferase (14:0/20:5(5Z,8Z,11Z,14Z,17Z)/18:3(6Z,9Z,12Z))
   1,2-Diacyl-sn-glycerol(14:0/20:5(5Z,8Z,11Z,14Z,17Z)) + Phosphatidylethanolamine(22:6(4Z,7Z,10Z,13Z,16Z,19Z)/18:3(6Z,9Z,12Z)) -> 1-22:6(4Z,7Z,10Z,13Z,16Z,19Z)-2-lysophosphatidylethanolamine + Triacylglycerol (14:0/20:5(5Z,8Z,11Z,14Z,17Z)/18:3(6Z,9Z,12Z))  (cytosol)
   Genes: PHATRDRAFT_49702

255. Phospholipid: diacylglycerol acyltransferase (16:0/16:1(9Z)/18:3(6Z,9Z,12Z))
   1,2-Diacyl-sn-glycerol(16:0/16:1(9Z)) + Phosphatidylcholine(14:0/18:3(6Z,9Z,12Z)) -> 1-14:0-2-lysophosphatidylcholine + Triacylglycerol (16:0/16:1(9Z)/18:3(6Z,9Z,12Z))  (cytosol)
   Genes: PHATRDRAFT_49702

256. Phospholipid: diacylglycerol acyltransferase (18:2(9Z,12Z)/20:5(5Z,8Z,11Z,14Z,17Z)/18:3(6Z,9Z,12Z))
   1,2-Diacyl-sn-glycerol(18:2(9Z,12Z)/20:5(5Z,8Z,11Z,14Z,17Z)) + Phosphatidylethanolamine(18:1(9Z)/18:3(6Z,9Z,12Z)) -> 1-Acyl-sn-glycero-3-phosphoethanolamine (n-C18:1) + Triacylglycerol (18:2(9Z,12Z)/20:5(5Z,8Z,11Z,14Z,17Z)/18:3(6Z,9Z,12Z))  (cytosol)
   Genes: PHATRDRAFT_49702

257. Phospholipid: diacylglycerol acyltransferase (16:0/16:1(9Z)/18:3(6Z,9Z,12Z))
   1,2-Diacyl-sn-glycerol(16:0/16:1(9Z)) + Phosphatidylcholine(16:0/18:3(6Z,9Z,12Z)) -> 1-16:0-2-lysophosphatidylcholine + Triacylglycerol (16:0/16:1(9Z)/18:3(6Z,9Z,12Z))  (cytosol)
   Genes: PHATRDRAFT_49702

258. Phospholipid: diacylglycerol acyltransferase (18:2(9Z,12Z)/20:5(5Z,8Z,11Z,14Z,17Z)/18:3(6Z,9Z,12Z))
   1,2-Diacyl-sn-glycerol(18:2(9Z,12Z)/20:5(5Z,8Z,11Z,14Z,17Z)) + Phosphatidylethanolamine(20:5(5Z,8Z,11Z,14Z,17Z)/18:3(6Z,9Z,12Z)) -> 1-20:5(5Z,8Z,11Z,14Z,17Z)-2-lysophosphatidylethanolamine + Triacylglycerol (18:2(9Z,12Z)/20:5(5Z,8Z,11Z,14Z,17Z)/18:3(6Z,9Z,12Z))  (cytosol)
   Genes: PHATRDRAFT_49702

259. Phospholipid: diacylglycerol acyltransferase (16:0/16:1(9Z)/18:3(6Z,9Z,12Z))
   1,2-Diacyl-sn-glycerol(16:0/16:1(9Z)) + Phosphatidylcholine(16:1(9Z)/18:3(6Z,9Z,12Z)) -> 1-16:1(9Z)-2-lysophosphatidylcholine + Triacylglycerol (16:0/16:1(9Z)/18:3(6Z,9Z,12Z))  (cytosol)
   Genes: PHATRDRAFT_49702

260. Phospholipid: diacylglycerol acyltransferase (16:0/14:0/16:0)
   1,2-Diacyl-sn-glycerol(16:0/14:0) + Phosphatidylcholine(20:5(5Z,8Z,11Z,14Z,17Z)/16:0) -> 1-20:5(5Z,8Z,11Z,14Z,17Z)-2-lysophosphatidylcholine + Triacylglycerol (16:0/14:0/16:0)  (cytosol)
   Genes: PHATRDRAFT_49702

261. Phospholipid: diacylglycerol acyltransferase (16:0/16:1(9Z)/18:3(6Z,9Z,12Z))
   1,2-Diacyl-sn-glycerol(16:0/16:1(9Z)) + Phosphatidylcholine(18:0/18:3(6Z,9Z,12Z)) -> 1-18:0-2-lysophosphatidylcholine + Triacylglycerol (16:0/16:1(9Z)/18:3(6Z,9Z,12Z))  (cytosol)
   Genes: PHATRDRAFT_49702

262. Phospholipid: diacylglycerol acyltransferase (16:0/16:1(9Z)/18:3(6Z,9Z,12Z))
   1,2-Diacyl-sn-glycerol(16:0/16:1(9Z)) + Phosphatidylcholine(18:2(9Z,12Z)/18:3(6Z,9Z,12Z)) -> 1-18:2(9Z,12Z)-2-lysophosphatidylcholine + Triacylglycerol (16:0/16:1(9Z)/18:3(6Z,9Z,12Z))  (cytosol)
   Genes: PHATRDRAFT_49702

263. Phospholipid: diacylglycerol acyltransferase (16:0/16:1(9Z)/18:3(6Z,9Z,12Z))
   1,2-Diacyl-sn-glycerol(16:0/16:1(9Z)) + Phosphatidylcholine(18:1(9Z)/18:3(6Z,9Z,12Z)) -> 1-18:1(9Z)-2-lysophosphatidylcholine + Triacylglycerol (16:0/16:1(9Z)/18:3(6Z,9Z,12Z))  (cytosol)
   Genes: PHATRDRAFT_49702

264. Phospholipid: diacylglycerol acyltransferase (16:0/16:1(9Z)/18:3(6Z,9Z,12Z))
   1,2-Diacyl-sn-glycerol(16:0/16:1(9Z)) + Phosphatidylcholine(20:5(5Z,8Z,11Z,14Z,17Z)/18:3(6Z,9Z,12Z)) -> 1-20:5(5Z,8Z,11Z,14Z,17Z)-2-lysophosphatidylcholine + Triacylglycerol (16:0/16:1(9Z)/18:3(6Z,9Z,12Z))  (cytosol)
   Genes: PHATRDRAFT_49702

265. Phospholipid: diacylglycerol acyltransferase (18:2(9Z,12Z)/20:5(5Z,8Z,11Z,14Z,17Z)/18:3(6Z,9Z,12Z))
   1,2-Diacyl-sn-glycerol(18:2(9Z,12Z)/20:5(5Z,8Z,11Z,14Z,17Z)) + Phosphatidylethanolamine(22:6(4Z,7Z,10Z,13Z,16Z,19Z)/18:3(6Z,9Z,12Z)) -> 1-22:6(4Z,7Z,10Z,13Z,16Z,19Z)-2-lysophosphatidylethanolamine + Triacylglycerol (18:2(9Z,12Z)/20:5(5Z,8Z,11Z,14Z,17Z)/18:3(6Z,9Z,12Z))  (cytosol)
   Genes: PHATRDRAFT_49702

266. Phospholipid: diacylglycerol acyltransferase (14:0/14:0/16:1(9Z))
   1,2-Diacyl-sn-glycerol (ditetradecanoyl, n-C14:0) + Phosphatidylcholine(14:0/16:1(9Z)) -> 1-14:0-2-lysophosphatidylcholine + Triacylglycerol (14:0/14:0/16:1(9Z))  (cytosol)
   Genes: PHATRDRAFT_49702

267. Phospholipid: diacylglycerol acyltransferase (14:0/14:0/16:1(9Z))
   1,2-Diacyl-sn-glycerol (ditetradecanoyl, n-C14:0) + Phosphatidylcholine(16:0/16:1(9Z)) -> 1-16:0-2-lysophosphatidylcholine + Triacylglycerol (14:0/14:0/16:1(9Z))  (cytosol)
   Genes: PHATRDRAFT_49702

268. Phospholipid: diacylglycerol acyltransferase (14:0/14:0/16:1(9Z))
   1,2-Diacyl-sn-glycerol (ditetradecanoyl, n-C14:0) + Phosphatidylcholine(16:1(9Z)/16:1(9Z)) -> 1-16:1(9Z)-2-lysophosphatidylcholine + Triacylglycerol (14:0/14:0/16:1(9Z))  (cytosol)
   Genes: PHATRDRAFT_49702

269. Phospholipid: diacylglycerol acyltransferase (14:0/14:0/16:1(9Z))
   1,2-Diacyl-sn-glycerol (ditetradecanoyl, n-C14:0) + Phosphatidylcholine(18:0/16:1(9Z)) -> 1-18:0-2-lysophosphatidylcholine + Triacylglycerol (14:0/14:0/16:1(9Z))  (cytosol)
   Genes: PHATRDRAFT_49702

270. Phospholipid: diacylglycerol acyltransferase (14:0/14:0/16:1(9Z))
   1,2-Diacyl-sn-glycerol (ditetradecanoyl, n-C14:0) + Phosphatidylcholine(18:1(9Z)/16:1(9Z)) -> 1-18:1(9Z)-2-lysophosphatidylcholine + Triacylglycerol (14:0/14:0/16:1(9Z))  (cytosol)
   Genes: PHATRDRAFT_49702

271. Phospholipid: diacylglycerol acyltransferase (16:0/16:1(9Z)/18:3(6Z,9Z,12Z))
   1,2-Diacyl-sn-glycerol(16:0/16:1(9Z)) + Phosphatidylcholine(22:6(4Z,7Z,10Z,13Z,16Z,19Z)/18:3(6Z,9Z,12Z)) -> 1-22:6(4Z,7Z,10Z,13Z,16Z,19Z)-2-lysophosphatidylcholine + Triacylglycerol (16:0/16:1(9Z)/18:3(6Z,9Z,12Z))  (cytosol)
   Genes: PHATRDRAFT_49702

272. Phospholipid: diacylglycerol acyltransferase (14:0/14:0/16:1(9Z))
   1,2-Diacyl-sn-glycerol (ditetradecanoyl, n-C14:0) + Phosphatidylcholine(20:5(5Z,8Z,11Z,14Z,17Z)/16:1(9Z)) -> 1-20:5(5Z,8Z,11Z,14Z,17Z)-2-lysophosphatidylcholine + Triacylglycerol (14:0/14:0/16:1(9Z))  (cytosol)
   Genes: PHATRDRAFT_49702

273. Phospholipid: diacylglycerol acyltransferase (16:0/14:0/16:0)
   1,2-Diacyl-sn-glycerol(16:0/14:0) + Phosphatidylcholine(22:6(4Z,7Z,10Z,13Z,16Z,19Z)/16:0) -> 1-22:6(4Z,7Z,10Z,13Z,16Z,19Z)-2-lysophosphatidylcholine + Triacylglycerol (16:0/14:0/16:0)  (cytosol)
   Genes: PHATRDRAFT_49702

274. Phospholipid: diacylglycerol acyltransferase (14:0/14:0/16:1(9Z))
   1,2-Diacyl-sn-glycerol (ditetradecanoyl, n-C14:0) + Phosphatidylcholine(22:6(4Z,7Z,10Z,13Z,16Z,19Z)/16:1(9Z)) -> 1-22:6(4Z,7Z,10Z,13Z,16Z,19Z)-2-lysophosphatidylcholine + Triacylglycerol (14:0/14:0/16:1(9Z))  (cytosol)
   Genes: PHATRDRAFT_49702

275. Phospholipid: diacylglycerol acyltransferase (14:0/14:0/16:1(9Z))
   1,2-Diacyl-sn-glycerol (ditetradecanoyl, n-C14:0) + Phosphatidylcholine(18:2(9Z,12Z)/16:1(9Z)) -> 1-18:2(9Z,12Z)-2-lysophosphatidylcholine + Triacylglycerol (14:0/14:0/16:1(9Z))  (cytosol)
   Genes: PHATRDRAFT_49702

276. Phospholipid: diacylglycerol acyltransferase (16:0/16:1(9Z)/18:3(6Z,9Z,12Z))
   1,2-Diacyl-sn-glycerol(16:0/16:1(9Z)) + Phosphatidylethanolamine(14:0/18:3(6Z,9Z,12Z)) -> 1-Acyl-sn-glycero-3-phosphoethanolamine (n-C14:0) + Triacylglycerol (16:0/16:1(9Z)/18:3(6Z,9Z,12Z))  (cytosol)
   Genes: PHATRDRAFT_49702

277. Phospholipid: diacylglycerol acyltransferase (16:0/16:1(9Z)/18:3(6Z,9Z,12Z))
   1,2-Diacyl-sn-glycerol(16:0/16:1(9Z)) + Phosphatidylethanolamine(16:0/18:3(6Z,9Z,12Z)) -> 1-Acyl-sn-glycero-3-phosphoethanolamine (n-C16:0) + Triacylglycerol (16:0/16:1(9Z)/18:3(6Z,9Z,12Z))  (cytosol)
   Genes: PHATRDRAFT_49702

278. Phospholipid: diacylglycerol acyltransferase (14:0/14:0/16:1(9Z))
   1,2-Diacyl-sn-glycerol (ditetradecanoyl, n-C14:0) + Phosphatidylethanolamine(14:0/16:1(9Z)) -> 1-Acyl-sn-glycero-3-phosphoethanolamine (n-C14:0) + Triacylglycerol (14:0/14:0/16:1(9Z))  (cytosol)
   Genes: PHATRDRAFT_49702

279. Phospholipid: diacylglycerol acyltransferase (16:0/14:0/16:0)
   1,2-Diacyl-sn-glycerol(16:0/14:0) + Phosphatidylcholine(18:2(9Z,12Z)/16:0) -> 1-18:2(9Z,12Z)-2-lysophosphatidylcholine + Triacylglycerol (16:0/14:0/16:0)  (cytosol)
   Genes: PHATRDRAFT_49702

280. Phospholipid: diacylglycerol acyltransferase (14:0/14:0/16:1(9Z))
   1,2-Diacyl-sn-glycerol (ditetradecanoyl, n-C14:0) + Phosphatidylethanolamine(16:0/16:1(9Z)) -> 1-Acyl-sn-glycero-3-phosphoethanolamine (n-C16:0) + Triacylglycerol (14:0/14:0/16:1(9Z))  (cytosol)
   Genes: PHATRDRAFT_49702

281. Phospholipid: diacylglycerol acyltransferase (14:0/14:0/16:1(9Z))
   1,2-Diacyl-sn-glycerol (ditetradecanoyl, n-C14:0) + Phosphatidylethanolamine (dihexadec-9enoyl, n-C16:1) -> 1-Acyl-sn-glycero-3-phosphoethanolamine (n-C16:1) + Triacylglycerol (14:0/14:0/16:1(9Z))  (cytosol)
   Genes: PHATRDRAFT_49702

282. Phospholipid: diacylglycerol acyltransferase (16:0/16:1(9Z)/18:3(6Z,9Z,12Z))
   1,2-Diacyl-sn-glycerol(16:0/16:1(9Z)) + Phosphatidylethanolamine(16:1(9Z)/18:3(6Z,9Z,12Z)) -> 1-Acyl-sn-glycero-3-phosphoethanolamine (n-C16:1) + Triacylglycerol (16:0/16:1(9Z)/18:3(6Z,9Z,12Z))  (cytosol)
   Genes: PHATRDRAFT_49702

283. Phospholipid: diacylglycerol acyltransferase (16:0/16:1(9Z)/18:3(6Z,9Z,12Z))
   1,2-Diacyl-sn-glycerol(16:0/16:1(9Z)) + Phosphatidylethanolamine(18:0/18:3(6Z,9Z,12Z)) -> 1-Acyl-sn-glycero-3-phosphoethanolamine (n-C18:0) + Triacylglycerol (16:0/16:1(9Z)/18:3(6Z,9Z,12Z))  (cytosol)
   Genes: PHATRDRAFT_49702

284. Phospholipid: diacylglycerol acyltransferase (16:0/16:1(9Z)/18:3(6Z,9Z,12Z))
   1,2-Diacyl-sn-glycerol(16:0/16:1(9Z)) + Phosphatidylethanolamine(18:2(9Z,12Z)/18:3(6Z,9Z,12Z)) -> 1-18:2(9Z,12Z)-2-lysophosphatidylethanolamine + Triacylglycerol (16:0/16:1(9Z)/18:3(6Z,9Z,12Z))  (cytosol)
   Genes: PHATRDRAFT_49702

285. Phospholipid: diacylglycerol acyltransferase (14:0/14:0/16:1(9Z))
   1,2-Diacyl-sn-glycerol (ditetradecanoyl, n-C14:0) + Phosphatidylethanolamine(18:0/16:1(9Z)) -> 1-Acyl-sn-glycero-3-phosphoethanolamine (n-C18:0) + Triacylglycerol (14:0/14:0/16:1(9Z))  (cytosol)
   Genes: PHATRDRAFT_49702

286. Phospholipid: diacylglycerol acyltransferase (16:0/14:0/16:0)
   1,2-Diacyl-sn-glycerol(16:0/14:0) + Phosphatidylethanolamine(14:0/16:0) -> 1-Acyl-sn-glycero-3-phosphoethanolamine (n-C14:0) + Triacylglycerol (16:0/14:0/16:0)  (cytosol)
   Genes: PHATRDRAFT_49702

287. Phospholipid: diacylglycerol acyltransferase (14:0/14:0/16:1(9Z))
   1,2-Diacyl-sn-glycerol (ditetradecanoyl, n-C14:0) + Phosphatidylethanolamine(18:1(9Z)/16:1(9Z)) -> 1-Acyl-sn-glycero-3-phosphoethanolamine (n-C18:1) + Triacylglycerol (14:0/14:0/16:1(9Z))  (cytosol)
   Genes: PHATRDRAFT_49702

288. Phospholipid: diacylglycerol acyltransferase (14:0/14:0/16:1(9Z))
   1,2-Diacyl-sn-glycerol (ditetradecanoyl, n-C14:0) + Phosphatidylethanolamine(20:5(5Z,8Z,11Z,14Z,17Z)/16:1(9Z)) -> 1-20:5(5Z,8Z,11Z,14Z,17Z)-2-lysophosphatidylethanolamine + Triacylglycerol (14:0/14:0/16:1(9Z))  (cytosol)
   Genes: PHATRDRAFT_49702

289. Phospholipid: diacylglycerol acyltransferase (14:0/14:0/16:1(9Z))
   1,2-Diacyl-sn-glycerol (ditetradecanoyl, n-C14:0) + Phosphatidylethanolamine(22:6(4Z,7Z,10Z,13Z,16Z,19Z)/16:1(9Z)) -> 1-22:6(4Z,7Z,10Z,13Z,16Z,19Z)-2-lysophosphatidylethanolamine + Triacylglycerol (14:0/14:0/16:1(9Z))  (cytosol)
   Genes: PHATRDRAFT_49702

290. Phospholipid: diacylglycerol acyltransferase (14:0/14:0/16:1(9Z))
   1,2-Diacyl-sn-glycerol (ditetradecanoyl, n-C14:0) + Phosphatidylethanolamine(18:2(9Z,12Z)/16:1(9Z)) -> 1-18:2(9Z,12Z)-2-lysophosphatidylethanolamine + Triacylglycerol (14:0/14:0/16:1(9Z))  (cytosol)
   Genes: PHATRDRAFT_49702

291. Phospholipid: diacylglycerol acyltransferase (16:0/14:0/16:0)
   1,2-Diacyl-sn-glycerol(16:0/14:0) + Phosphatidylcholine(14:0/16:0) -> 1-14:0-2-lysophosphatidylcholine + Triacylglycerol (16:0/14:0/16:0)  (cytosol)
   Genes: PHATRDRAFT_49702

292. Phospholipid: diacylglycerol acyltransferase (16:0/16:1(9Z)/18:3(6Z,9Z,12Z))
   1,2-Diacyl-sn-glycerol(16:0/16:1(9Z)) + Phosphatidylethanolamine(18:1(9Z)/18:3(6Z,9Z,12Z)) -> 1-Acyl-sn-glycero-3-phosphoethanolamine (n-C18:1) + Triacylglycerol (16:0/16:1(9Z)/18:3(6Z,9Z,12Z))  (cytosol)
   Genes: PHATRDRAFT_49702

293. Phospholipid: diacylglycerol acyltransferase (16:0/16:1(9Z)/18:3(6Z,9Z,12Z))
   1,2-Diacyl-sn-glycerol(16:0/16:1(9Z)) + Phosphatidylethanolamine(20:5(5Z,8Z,11Z,14Z,17Z)/18:3(6Z,9Z,12Z)) -> 1-20:5(5Z,8Z,11Z,14Z,17Z)-2-lysophosphatidylethanolamine + Triacylglycerol (16:0/16:1(9Z)/18:3(6Z,9Z,12Z))  (cytosol)
   Genes: PHATRDRAFT_49702

294. Phospholipid: diacylglycerol acyltransferase (16:0/16:1(9Z)/18:3(6Z,9Z,12Z))
   1,2-Diacyl-sn-glycerol(16:0/16:1(9Z)) + Phosphatidylethanolamine(22:6(4Z,7Z,10Z,13Z,16Z,19Z)/18:3(6Z,9Z,12Z)) -> 1-22:6(4Z,7Z,10Z,13Z,16Z,19Z)-2-lysophosphatidylethanolamine + Triacylglycerol (16:0/16:1(9Z)/18:3(6Z,9Z,12Z))  (cytosol)
   Genes: PHATRDRAFT_49702

295. Phospholipid: diacylglycerol acyltransferase (18:2(9Z,12Z)/16:0/16:1(9Z))
   1,2-Diacyl-sn-glycerol(18:2(9Z,12Z)/16:0) + Phosphatidylcholine(14:0/16:1(9Z)) -> 1-14:0-2-lysophosphatidylcholine + Triacylglycerol (18:2(9Z,12Z)/16:0/16:1(9Z))  (cytosol)
   Genes: PHATRDRAFT_49702

296. Phospholipid: diacylglycerol acyltransferase (18:2(9Z,12Z)/16:0/16:1(9Z))
   1,2-Diacyl-sn-glycerol(18:2(9Z,12Z)/16:0) + Phosphatidylcholine(16:0/16:1(9Z)) -> 1-16:0-2-lysophosphatidylcholine + Triacylglycerol (18:2(9Z,12Z)/16:0/16:1(9Z))  (cytosol)
   Genes: PHATRDRAFT_49702

297. Phospholipid: diacylglycerol acyltransferase (18:2(9Z,12Z)/16:0/16:1(9Z))
   1,2-Diacyl-sn-glycerol(18:2(9Z,12Z)/16:0) + Phosphatidylcholine(16:1(9Z)/16:1(9Z)) -> 1-16:1(9Z)-2-lysophosphatidylcholine + Triacylglycerol (18:2(9Z,12Z)/16:0/16:1(9Z))  (cytosol)
   Genes: PHATRDRAFT_49702

298. Phospholipid: diacylglycerol acyltransferase (18:2(9Z,12Z)/16:0/16:1(9Z))
   1,2-Diacyl-sn-glycerol(18:2(9Z,12Z)/16:0) + Phosphatidylcholine(18:0/16:1(9Z)) -> 1-18:0-2-lysophosphatidylcholine + Triacylglycerol (18:2(9Z,12Z)/16:0/16:1(9Z))  (cytosol)
   Genes: PHATRDRAFT_49702

299. Phospholipid: diacylglycerol acyltransferase (16:0/14:0/16:0)
   1,2-Diacyl-sn-glycerol(16:0/14:0) + Phosphatidylcholine(16:0/16:0) -> 1-16:0-2-lysophosphatidylcholine + Triacylglycerol (16:0/14:0/16:0)  (cytosol)
   Genes: PHATRDRAFT_49702

300. Phospholipid: diacylglycerol acyltransferase (16:0/14:0/16:0)
   1,2-Diacyl-sn-glycerol(16:0/14:0) + Phosphatidylethanolamine (dihexadecanoyl, n-C16:0) -> 1-Acyl-sn-glycero-3-phosphoethanolamine (n-C16:0) + Triacylglycerol (16:0/14:0/16:0)  (cytosol)
   Genes: PHATRDRAFT_49702

301. Phospholipid: diacylglycerol acyltransferase (18:2(9Z,12Z)/16:0/16:1(9Z))
   1,2-Diacyl-sn-glycerol(18:2(9Z,12Z)/16:0) + Phosphatidylcholine(18:1(9Z)/16:1(9Z)) -> 1-18:1(9Z)-2-lysophosphatidylcholine + Triacylglycerol (18:2(9Z,12Z)/16:0/16:1(9Z))  (cytosol)
   Genes: PHATRDRAFT_49702

302. Phospholipid: diacylglycerol acyltransferase (18:2(9Z,12Z)/16:0/16:1(9Z))
   1,2-Diacyl-sn-glycerol(18:2(9Z,12Z)/16:0) + Phosphatidylcholine(20:5(5Z,8Z,11Z,14Z,17Z)/16:1(9Z)) -> 1-20:5(5Z,8Z,11Z,14Z,17Z)-2-lysophosphatidylcholine + Triacylglycerol (18:2(9Z,12Z)/16:0/16:1(9Z))  (cytosol)
   Genes: PHATRDRAFT_49702

303. Phospholipid: diacylglycerol acyltransferase (18:2(9Z,12Z)/16:0/16:1(9Z))
   1,2-Diacyl-sn-glycerol(18:2(9Z,12Z)/16:0) + Phosphatidylcholine(22:6(4Z,7Z,10Z,13Z,16Z,19Z)/16:1(9Z)) -> 1-22:6(4Z,7Z,10Z,13Z,16Z,19Z)-2-lysophosphatidylcholine + Triacylglycerol (18:2(9Z,12Z)/16:0/16:1(9Z))  (cytosol)
   Genes: PHATRDRAFT_49702

304. Phospholipid: diacylglycerol acyltransferase (18:2(9Z,12Z)/16:0/16:1(9Z))
   1,2-Diacyl-sn-glycerol(18:2(9Z,12Z)/16:0) + Phosphatidylcholine(18:2(9Z,12Z)/16:1(9Z)) -> 1-18:2(9Z,12Z)-2-lysophosphatidylcholine + Triacylglycerol (18:2(9Z,12Z)/16:0/16:1(9Z))  (cytosol)
   Genes: PHATRDRAFT_49702

305. Phospholipid: diacylglycerol acyltransferase (16:0/14:0/16:0)
   1,2-Diacyl-sn-glycerol(16:0/14:0) + Phosphatidylethanolamine(16:1(9Z)/16:0) -> 1-Acyl-sn-glycero-3-phosphoethanolamine (n-C16:1) + Triacylglycerol (16:0/14:0/16:0)  (cytosol)
   Genes: PHATRDRAFT_49702

306. Phospholipid: diacylglycerol acyltransferase (18:2(9Z,12Z)/16:0/16:1(9Z))
   1,2-Diacyl-sn-glycerol(18:2(9Z,12Z)/16:0) + Phosphatidylethanolamine(14:0/16:1(9Z)) -> 1-Acyl-sn-glycero-3-phosphoethanolamine (n-C14:0) + Triacylglycerol (18:2(9Z,12Z)/16:0/16:1(9Z))  (cytosol)
   Genes: PHATRDRAFT_49702

307. Phospholipid: diacylglycerol acyltransferase (18:2(9Z,12Z)/16:0/16:1(9Z))
   1,2-Diacyl-sn-glycerol(18:2(9Z,12Z)/16:0) + Phosphatidylethanolamine(16:0/16:1(9Z)) -> 1-Acyl-sn-glycero-3-phosphoethanolamine (n-C16:0) + Triacylglycerol (18:2(9Z,12Z)/16:0/16:1(9Z))  (cytosol)
   Genes: PHATRDRAFT_49702

308. Phospholipid: diacylglycerol acyltransferase (18:2(9Z,12Z)/16:0/16:1(9Z))
   1,2-Diacyl-sn-glycerol(18:2(9Z,12Z)/16:0) + Phosphatidylethanolamine (dihexadec-9enoyl, n-C16:1) -> 1-Acyl-sn-glycero-3-phosphoethanolamine (n-C16:1) + Triacylglycerol (18:2(9Z,12Z)/16:0/16:1(9Z))  (cytosol)
   Genes: PHATRDRAFT_49702

309. Phospholipid: diacylglycerol acyltransferase (14:0/20:5(5Z,8Z,11Z,14Z,17Z)/18:2(9Z,12Z))
   1,2-Diacyl-sn-glycerol(14:0/20:5(5Z,8Z,11Z,14Z,17Z)) + Phosphatidylethanolamine(18:2(9Z,12Z)/18:2(9Z,12Z)) -> 1-18:2(9Z,12Z)-2-lysophosphatidylethanolamine + Triacylglycerol (14:0/20:5(5Z,8Z,11Z,14Z,17Z)/18:2(9Z,12Z))  (cytosol)
   Genes: PHATRDRAFT_49702

310. Phospholipid: diacylglycerol acyltransferase (14:0/20:5(5Z,8Z,11Z,14Z,17Z)/18:2(9Z,12Z))
   1,2-Diacyl-sn-glycerol(14:0/20:5(5Z,8Z,11Z,14Z,17Z)) + Phosphatidylethanolamine(18:1(9Z)/18:2(9Z,12Z)) -> 1-Acyl-sn-glycero-3-phosphoethanolamine (n-C18:1) + Triacylglycerol (14:0/20:5(5Z,8Z,11Z,14Z,17Z)/18:2(9Z,12Z))  (cytosol)
   Genes: PHATRDRAFT_49702

311. Phospholipid: diacylglycerol acyltransferase (14:0/20:5(5Z,8Z,11Z,14Z,17Z)/18:2(9Z,12Z))
   1,2-Diacyl-sn-glycerol(14:0/20:5(5Z,8Z,11Z,14Z,17Z)) + Phosphatidylethanolamine(20:5(5Z,8Z,11Z,14Z,17Z)/18:2(9Z,12Z)) -> 1-20:5(5Z,8Z,11Z,14Z,17Z)-2-lysophosphatidylethanolamine + Triacylglycerol (14:0/20:5(5Z,8Z,11Z,14Z,17Z)/18:2(9Z,12Z))  (cytosol)
   Genes: PHATRDRAFT_49702

312. Phospholipid: diacylglycerol acyltransferase (14:0/20:5(5Z,8Z,11Z,14Z,17Z)/18:2(9Z,12Z))
   1,2-Diacyl-sn-glycerol(14:0/20:5(5Z,8Z,11Z,14Z,17Z)) + Phosphatidylethanolamine(22:6(4Z,7Z,10Z,13Z,16Z,19Z)/18:2(9Z,12Z)) -> 1-22:6(4Z,7Z,10Z,13Z,16Z,19Z)-2-lysophosphatidylethanolamine + Triacylglycerol (14:0/20:5(5Z,8Z,11Z,14Z,17Z)/18:2(9Z,12Z))  (cytosol)
   Genes: PHATRDRAFT_49702

313. Phospholipid: diacylglycerol acyltransferase (18:1(9Z)/20:5(5Z,8Z,11Z,14Z,17Z)/22:6(4Z,7Z,10Z,13Z,16Z,19Z))
   1,2-Diacyl-sn-glycerol(18:1(9Z)/20:5(5Z,8Z,11Z,14Z,17Z)) + Phosphatidylcholine(14:0/22:6(4Z,7Z,10Z,13Z,16Z,19Z)) -> 1-14:0-2-lysophosphatidylcholine + Triacylglycerol (18:1(9Z)/20:5(5Z,8Z,11Z,14Z,17Z)/22:6(4Z,7Z,10Z,13Z,16Z,19Z))  (cytosol)
   Genes: PHATRDRAFT_49702

314. Phospholipid: diacylglycerol acyltransferase (18:1(9Z)/20:5(5Z,8Z,11Z,14Z,17Z)/22:6(4Z,7Z,10Z,13Z,16Z,19Z))
   1,2-Diacyl-sn-glycerol(18:1(9Z)/20:5(5Z,8Z,11Z,14Z,17Z)) + Phosphatidylcholine(16:0/22:6(4Z,7Z,10Z,13Z,16Z,19Z)) -> 1-16:0-2-lysophosphatidylcholine + Triacylglycerol (18:1(9Z)/20:5(5Z,8Z,11Z,14Z,17Z)/22:6(4Z,7Z,10Z,13Z,16Z,19Z))  (cytosol)
   Genes: PHATRDRAFT_49702

315. Phospholipid: diacylglycerol acyltransferase (18:2(9Z,12Z)/16:0/16:1(9Z))
   1,2-Diacyl-sn-glycerol(18:2(9Z,12Z)/16:0) + Phosphatidylethanolamine(18:0/16:1(9Z)) -> 1-Acyl-sn-glycero-3-phosphoethanolamine (n-C18:0) + Triacylglycerol (18:2(9Z,12Z)/16:0/16:1(9Z))  (cytosol)
   Genes: PHATRDRAFT_49702

316. Phospholipid: diacylglycerol acyltransferase (18:2(9Z,12Z)/16:0/16:1(9Z))
   1,2-Diacyl-sn-glycerol(18:2(9Z,12Z)/16:0) + Phosphatidylethanolamine(18:1(9Z)/16:1(9Z)) -> 1-Acyl-sn-glycero-3-phosphoethanolamine (n-C18:1) + Triacylglycerol (18:2(9Z,12Z)/16:0/16:1(9Z))  (cytosol)
   Genes: PHATRDRAFT_49702

317. Phospholipid: diacylglycerol acyltransferase (18:2(9Z,12Z)/16:0/16:1(9Z))
   1,2-Diacyl-sn-glycerol(18:2(9Z,12Z)/16:0) + Phosphatidylethanolamine(20:5(5Z,8Z,11Z,14Z,17Z)/16:1(9Z)) -> 1-20:5(5Z,8Z,11Z,14Z,17Z)-2-lysophosphatidylethanolamine + Triacylglycerol (18:2(9Z,12Z)/16:0/16:1(9Z))  (cytosol)
   Genes: PHATRDRAFT_49702

318. Phospholipid: diacylglycerol acyltransferase (18:2(9Z,12Z)/16:0/16:1(9Z))
   1,2-Diacyl-sn-glycerol(18:2(9Z,12Z)/16:0) + Phosphatidylethanolamine(22:6(4Z,7Z,10Z,13Z,16Z,19Z)/16:1(9Z)) -> 1-22:6(4Z,7Z,10Z,13Z,16Z,19Z)-2-lysophosphatidylethanolamine + Triacylglycerol (18:2(9Z,12Z)/16:0/16:1(9Z))  (cytosol)
   Genes: PHATRDRAFT_49702

319. Phospholipid: diacylglycerol acyltransferase (18:2(9Z,12Z)/16:0/16:1(9Z))
   1,2-Diacyl-sn-glycerol(18:2(9Z,12Z)/16:0) + Phosphatidylethanolamine(18:2(9Z,12Z)/16:1(9Z)) -> 1-18:2(9Z,12Z)-2-lysophosphatidylethanolamine + Triacylglycerol (18:2(9Z,12Z)/16:0/16:1(9Z))  (cytosol)
   Genes: PHATRDRAFT_49702

320. Phospholipid: diacylglycerol acyltransferase (18:1(9Z)/20:5(5Z,8Z,11Z,14Z,17Z)/22:6(4Z,7Z,10Z,13Z,16Z,19Z))
   1,2-Diacyl-sn-glycerol(18:1(9Z)/20:5(5Z,8Z,11Z,14Z,17Z)) + Phosphatidylcholine(16:1(9Z)/22:6(4Z,7Z,10Z,13Z,16Z,19Z)) -> 1-16:1(9Z)-2-lysophosphatidylcholine + Triacylglycerol (18:1(9Z)/20:5(5Z,8Z,11Z,14Z,17Z)/22:6(4Z,7Z,10Z,13Z,16Z,19Z))  (cytosol)
   Genes: PHATRDRAFT_49702

321. Phospholipid: diacylglycerol acyltransferase (18:1(9Z)/20:5(5Z,8Z,11Z,14Z,17Z)/22:6(4Z,7Z,10Z,13Z,16Z,19Z))
   1,2-Diacyl-sn-glycerol(18:1(9Z)/20:5(5Z,8Z,11Z,14Z,17Z)) + Phosphatidylcholine(18:0/22:6(4Z,7Z,10Z,13Z,16Z,19Z)) -> 1-18:0-2-lysophosphatidylcholine + Triacylglycerol (18:1(9Z)/20:5(5Z,8Z,11Z,14Z,17Z)/22:6(4Z,7Z,10Z,13Z,16Z,19Z))  (cytosol)
   Genes: PHATRDRAFT_49702

322. Phospholipid: diacylglycerol acyltransferase (14:0/20:5(5Z,8Z,11Z,14Z,17Z)/22:6(4Z,7Z,10Z,13Z,16Z,19Z))
   1,2-Diacyl-sn-glycerol(14:0/20:5(5Z,8Z,11Z,14Z,17Z)) + Phosphatidylcholine(14:0/22:6(4Z,7Z,10Z,13Z,16Z,19Z)) -> 1-14:0-2-lysophosphatidylcholine + Triacylglycerol (14:0/20:5(5Z,8Z,11Z,14Z,17Z)/22:6(4Z,7Z,10Z,13Z,16Z,19Z))  (cytosol)
   Genes: PHATRDRAFT_49702

Subsystem: Triacylglycerol biosynthesis